Gene cluster studied by experiment.
Organism: Pseudoalteromonas distincta
Genome: NZ_SEUH01000010.1, 54056-99413
Loci: EU511_RS08670-EU511_RS08810 (EU511_08670-EU511_08810)
Evidence: RNA-Seq
PMID: 31886414

Genes in order:

EU511_RS08670, 1-765 (-): 2-keto-4-pentenoate hydratase
EU511_RS08675, 871-1836 (-): hypothetical protein
EU511_RS08680, 1911-3104 (-): CAZyme, GH16_17
EU511_RS08685, 3342-4550 (-): transcription factor, HTH_AraC,HTH_AraC,DBD-SUPERFAMILY + 0036286,DBD-SUPERFAMILY + 0035607
EU511_RS08690, 4811-7651 (+): transporter, TC 1.B.14.12.2
EU511_RS08695, 7822-8559 (+): transcription factor, GntR,DBD-SUPERFAMILY + 0045032
EU511_RS08700, 8670-9362 (+): transcription factor, GntR,DBD-SUPERFAMILY + 0037767
EU511_RS08705, 9451-10071 (-): 2-dehydro-3-deoxy-6-phosphogalactonate aldolase
EU511_RS08710, 10062-11069 (-): 2-dehydro-3-deoxygalactonokinase
EU511_RS08715, 11087-12250 (-): mandelate racemase/muconate lactonizing enzyme family protein
EU511_RS08720, 12261-13688 (-): aldehyde dehydrogenase family protein
EU511_RS08725, 13812-14795 (-): hypothetical protein
EU511_RS08730, 14797-15576 (-): SDR family oxidoreductase
EU511_RS08735, 15588-17159 (-): transporter, TC 2.A.1.1.55
EU511_RS08740, 17354-18229 (-): SMP-30/gluconolactonase/LRE family protein
EU511_RS08745, 18247-19410 (-): mandelate racemase/muconate lactonizing enzyme family protein
EU511_RS08750, 19430-20851 (-): sulfatase-like hydrolase/transferase
EU511_RS08755, 21196-23331 (+): hypothetical protein
EU511_RS08760, 23677-26217 (+): TonB-dependent receptor
EU511_RS08765, 26296-28215 (-): VCBS repeat-containing protein
EU511_RS08770, 28227-29270 (-): CAZyme, GH16_13
EU511_RS08775, 29590-31377 (-): Ig-like domain-containing protein
EU511_RS08780, 31440-35150 (-): TonB-dependent receptor
EU511_RS08785, 35732-36862 (-): SMP-30/gluconolactonase/LRE family protein
EU511_RS08790, 36970-38841 (-): VCBS repeat-containing protein
EU511_RS08795, 38867-40309 (-): sulfatase-like hydrolase/transferase
EU511_RS08800, 40379-41902 (-): sulfatase-like hydrolase/transferase
EU511_RS08805, 42150-42707 (-): CAZyme, GH16_17
EU511_RS08810, 42923-45358 (-): CAZyme, GH167

Name of this entry: carrageenan degradation locus of Pseudoalteromonas distincta (PUL0264).